MNXR200202: reaction in the MetaNetX namespace

Reaction: Formylpyruvate + H2O = 2 H(+) + pyruvate + formate
Mass and charge balanced.
Compounds:
- Formylpyruvate (MNXM1370868; chebi:5159), C4H4O4, charge 0, SMILES O=CCC(=O)C(=O)O
- H2O (WATER; mnx:WATER), H2O, charge 0, SMILES [H]O[H]
- H(+) (MNXM1; mnx:PROTON), H, charge 1, SMILES [H+]
- pyruvate (MNXM23; chebi:15361), C3H3O3, charge -1, SMILES CC(=O)C(=O)[O-]
- formate (MNXM39; chebi:15740), CHO2, charge -1, SMILES [H]C(=O)[O-]
EC numbers: 3.7.1

The same reaction in each source database:
- MetaCyc RXN-23667: 3-formylpyruvate + H2O => pyruvate + formate + H+
